GABRB1 (gamma-aminobutyric acid type A receptor subunit beta1)
Homo sapiens, PhosphoSitePlus regulatory sites

Protein type: Channel, chloride; Channel, ligand-gated; Membrane protein, integral; Membrane protein, multi-pass; Transporter; Transporter, ion channel
UniProt: P18505

Modified sites with a known effect (1):
- S409 phosphorylation: IQYRKPLsSREAYGR | domain Neur_chan_memb | function: activity, inhibited | note: orexin-mediated inhibition of the GABA-induced current | PMID 28105535
